Organism: Homo sapiens

Regulation collected from pathway and interaction resources:
1. [this gene product] ([this gene product]) activates [this gene product] [PhosphoSite, SIGNOR, iPTMnet; PMID 21127067]
2. Phosphorylation at Tyr264 by [this gene product] [PhosphoSite, SIGNOR; PMID 21127067]
3. Binding partners, no direction known: HSP90AA1 [HINT, Lit-BM-17; PMID 32707033, 22939624, 25036637]

Intercellular roles and location: intracellular, receptor
NetPath pathways: Epidermal growth factor receptor (EGFR)

Target: DYRK4
Identifier: Q9NR20
Protein name: Dual specificity tyrosine-phosphorylation-regulated kinase 4